# (GlcNAc)1 (LRha)3 (*)2
KEGG glycan G11788

## Properties
  Composition: (GlcNAc)1 (LRha)3 (*)2

## Cross-references
  GlyTouCan: G02846OP
  JCGGDB: JCGG-STR016298

## References
  Oxley D and Wilkinson SG. Structure of a neutral glycan isolated from the lipopolysaccharide of the reference strain for Serratia marcescens serogroup O22. Carbohydr Res 203:247-51 (1990) PMID:2276124
